A compound

Properties:
- Formula: (C17H12ClN2O4S)2. Ba
- Exact mass: 887.9465
- Mol weight: 888.94

Name of this compound: D and C Red No. 9
KEGG compound C19382
Also called: C.I. Pigment Red 53

Cross-references:
- CAS: 5160-02-1
- PubChem: 124490054
